# (Gal)1 (GalNAc)1 (Neu5Ac)1
KEGG glycan G08189

Properties
  Mass: 674.6
  Composition: (Gal)1 (GalNAc)1 (Neu5Ac)1

Cross-references
  CCSD
  GlyTouCan: G37185HI
  JCGGDB: JCGG-STR013793
